Pathway figure: A conserved family of calcineurin regulators
Paper: A conserved family of calcineurin regulators. Tami J. Kingsbury, et al. Genes Dev. 2000 Jul 1;14(13):1595-1604. PMC316734, F1a
Automatic matches of the figure's words to Homo sapiens gene names (unchecked): PPP3CC, PPP3CB, PPP3R1, RCN1, PPP3R2, PPP3CA

Caption: (A) Model of the calcium signaling pathway in yeast. Calcineurin activation by binding calcium and calmodulin inhibits the H+/Ca2+ exchanger Vcx1p and induces expression of the Ca2+ pump Pmc1p through activation of the transcription factor Tcn1p. (B) Multiple sequence alignment of Rcn1p from S. cerevisiae and predicted proteins from other fungi (Candida albicans, Schizosaccharomyces pombe, Neurospora crassa, and Aspergillus nidulans), protozoans (Dictyostelium discoideum), and animals (Caenorhabditus elegans, Drosophila melanogaster, and Homo sapiens) was generated using the Clustal algorithm. Residues identical in at least three of the seven sequences are highlighted and the most conserved central motif corresponding to the DS-24 peptide is underlined. GenBank accession numbers are NP_012763 (S.c.), Q09791 (S.p.), P53806 (C.e.), AAD33987 (D.m.), D83407 (H.s. ZAKI-4), AAF01684 (H.s. DSCR1L), and U85266 (H.s. DSCR1). Other sequences were obtained from ongoing genome sequencing projects (C.a., D.d., and N.c.) or from a compilation of EST sequences at GenBank (A.n. and D.d.). Note that some sequences were truncated at amino- and/or carboxyl termini and three small deletions (●) were introduced into the C. albicans sequence.
